Clomiphene
Chrysemys picta, Comparative Toxicogenomics Database, MeSH D002996

Interactions in context:
- Clomiphene inhibits the reaction [[6-fluorotestosterone co-treated with Norgestrel] binds to and results in increased activity of AR protein] (PMID 33049310)
- Clomiphene binds to and results in decreased activity of ESR1 protein (PMID 33049310)
- Clomiphene binds to and results in increased activity of THRA protein (PMID 33049310)
